Reaction: 2-amino-2-deoxy-D-mannopyranose (MNXM48556) [side 1] = 2-amino-2-deoxy-D-mannopyranose (MNXM48556) [side 2]
Mass and charge balanced. Transport between compartments.

The same reaction in each source database:
- ModelSEED: D-Mannosamine [outside] = D-Mannosamine [inside]

Names: TRANS-RXNAVI-26433.ce.brachyexp.CPD-3683_CPD-3683

Source identifiers: ModelSEED rxn29413
MetaNetX MNXR178745
